An enzyme

Reaction:
- a 3-oxoacyl-[acyl-carrier protein] + glycerone phosphate = a (4-alkanoyl-5-oxo-2H-furan-3-yl)methyl phosphate + H2O + a holo-[acyl-carrier protein] (overall reaction)
- (1a) a 3-oxoacyl-[acyl-carrier protein] + glycerone phosphate = a 2-oxo-3-(phosphooxy)propyl 3-oxoalkanoate + a holo-[acyl-carrier protein]
- (1b) a 2-oxo-3-(phosphooxy)propyl 3-oxoalkanoate = a (4-alkanoyl-5-oxo-2H-furan-3-yl)methyl phosphate + H2O (spontaneous)

Reactions in KEGG:
- 3-Oxoacyl-[acyl-carrier protein] + Glycerone phosphate <=> (4-Alkanoyl-5-oxo-2,5-dihydrofuran-3-yl)methyl phosphate + H2O + Acyl-carrier protein (R13418)
- Medium-chain 3-oxoacyl-[acyl-carrier protein] + Glycerone phosphate <=> 2-Oxo-3-(phosphooxy)propyl 3-oxoalkanoate + Acyl-carrier protein (R12289)
- 2-Oxo-3-(phosphooxy)propyl 3-oxoalkanoate <=> (4-Alkanoyl-5-oxo-2,5-dihydrofuran-3-yl)methyl phosphate + H2O (R13419)

Substrates:
- 3-oxoacyl-[acyl-carrier protein]; glycerone phosphate; 2-oxo-3-(phosphooxy)propyl 3-oxoalkanoate

Products:
- (4-alkanoyl-5-oxo-2H-furan-3-yl)methyl phosphate; H2O; holo-[acyl-carrier protein]; 2-oxo-3-(phosphooxy)propyl 3-oxoalkanoate

Name of this enzyme: phosphorylated butenolide synthase
EC 2.3.1.277
Class: Transferases > Acyltransferases > Transferring groups other than aminoacyl groups
Systematic name: 3-oxoacyl-[acyl-carrier protein]:glycerone phosphate 3-oxoacyltransferase
Also called: 2-oxo-3-(phosphooxy)propyl 3-oxoalkanoate synthase; afsA (gene name); scbA (gene name); barX (gene name); mmfL (gene name)

Comment:
- The enzyme catalyses the first committed step in the biosynthesis of gamma-butyrolactone, as well as 2-alkyl-4-hydroxymethylfuran-3-carboxylate (methylenomycin furan) autoregulators that control secondary metabolism and morphological development in Streptomyces bacteria.

Orthologs:
- 2-oxo-3-(phosphooxy)propyl 3-oxoalkanoate synthase (afsA, K22463)

History:
- EC 2.3.1.277 created 2018, modified 2024

References:
- Horinouchi S et al. Nucleotide sequence and transcriptional analysis of the Streptomyces griseus gene (afsA) responsible for A-factor biosynthesis. J Bacteriol 171:1206-10 (1989) PMID:2492509
- Kato JY et al. Biosynthesis of gamma-butyrolactone autoregulators that switch on secondary metabolism and morphological development in Streptomyces. Proc Natl Acad Sci U S A 104:2378-83 (2007) PMID:17277085
- Hsiao NH et al. ScbA from Streptomyces coelicolor A3(2) has homology to fatty acid synthases and  is able to synthesize gamma-butyrolactones. Microbiology 153:1394-404 (2007) PMID:17464053
- Lee YJ et al. Null mutation analysis of an afsA-family gene, barX, that is involved in biosynthesis of the {gamma}-butyrolactone autoregulator in Streptomyces virginiae. Microbiology 156:206-10 (2010) PMID:19778967
- Corre C et al. A butenolide intermediate in methylenomycin furan biosynthesis is implied by incorporation of stereospecifically 13C-labelled glycerols. Chem Commun (Camb) 46:4079-81 (2010) PMID:20358097
- Zhou S et al. MmfL catalyses formation of a phosphorylated butenolide intermediate in methylenomycin furan biosynthesis. Chem Commun (Camb) 56:14443-14446 (2020) PMID:33146163
